NeuAc-alpha2->8NeuAc-alpha2->8NeuAc2->3LacCer (cpd03742) in ModelSEED biochemistry

formula C64H104N4O37R, charge -3, mass 1521.0; SMILES *C(=O)N[C@@H](CO[C@@H]1O[C@H](CO)[C@@H](O[C@@H]2O[C@H](CO)[C@H](O)[C@H](O[C@]3(C(=O)[O-])C[C@H](O)[C@@H](NC(C)=O)[C@H]([C@H](O)[C@@H](CO)O[C@]4(C(=O)[O-])C[C@H](O)[C@@H](NC(C)=O)[C@H]([C@H](O)[C@@H](CO)O[C@]5(C(=O)[O-])C[C@H](O)[C@@H](NC(C)=O)[C@H]([C@H](O)[C@H](O)CO)O5)O4)O3)[C@H]2O)[C@H](O)[C@H]1O)[C@H](O)/C=C/CCCCCCCCCCCCC

Synonyms: Ganglioside GT3(3-); Ganglioside-GT3; II3(NeuAc)3LacCer; NeuAc-alpha2->8NeuAc-alpha2->8NeuAc2->3Gal-beta1->4Glc-beta1->1'Cer; a ganglioside GT3; alpha-N-acetylneuraminosyl-(2->8)-alpha-N-acetylneuraminosyl-(2->8)-alpha-N-acetylneuraminosyl-(2->3)-beta-D-galactosyl-(1->4)-beta-D-glucosyl-(1<->1')-ceramide(3-); alpha-Neu5Ac-(2->8)-alpha-Neu5Ac-(2->8)-alpha-Neu5Ac-(2->3)-beta-Gal-(1->4)-beta-Glc-(1->1')-Cer(3-); alpha-Neup5NAc-(2->8)-alpha-Neup5NAc-(2->8)-alpha-Neup5NAc-(2->3)-beta-D-Galp-(1->4)-beta-D-Glcp-(1<->1')-Cer(3-)

KEGG C06299; MetaCyc Ganglioside-GT3; ChEBI 78438

Formed in:
- CMP-N-acetylneuraminate + GD3 <=> CMP + H+ + NeuAc-alpha2->8NeuAc-alpha2->8NeuAc2->3LacCer (rxn43984)
Consumed in:
- NeuAc-alpha2->8NeuAc-alpha2->8NeuAc2->3LacCer + UDP-GalNAc <=> UDP + H+ + Ganglioside-GT2 (rxn44343)